MNXR167728: reaction in the MetaNetX namespace

Reaction: 1-O-(alk-1-enyl)-sn-glycero-3-phosphate (MNXM1107811) + H2O (WATER) = 1-O-(alk-1-enyl)-sn-glycerol (MNXM1107816) + phosphate (MNXM9)
Not balanced or not checked.
Compounds:
- 1-O-(alk-1-enyl)-sn-glycero-3-phosphate (MNXM1107811; chebi:73325), C5H8O6P*, charge -2, SMILES [*]C=COC[C@@H](O)COP(=O)([O-])[O-]
- H2O (WATER; mnx:WATER), H2O, charge 0, SMILES [H]O[H]
- 1-O-(alk-1-enyl)-sn-glycerol (MNXM1107816; chebi:73322), C5H9O3*, charge 0, SMILES [*]C=COC[C@@H](O)CO
- phosphate (MNXM9; chebi:43474), HO4P, charge -2, SMILES [H]OP(=O)([O-])[O-]

The same reaction in each source database:
- Rhea 39919: 1-O-(alk-1-enyl)-sn-glycero-3-phosphate + H2O = 1-O-(alk-1-enyl)-sn-glycerol + phosphate
